Organism: Homo sapiens

Regulation collected from pathway and interaction resources:
- CDH23+MYO7A+PCDH15+USH1C+USH1G complex activates [this gene product] [SIGNOR; PMID 23217710]
- Binding partners, no direction known: CREB3 [HINT, IntAct; PMID 25910212, 31515488]; GGT7 [HINT, HuRI, IntAct; PMID 25910212, 33961781, 25416956, 31515488, 32296183]; KASH5 [HINT, HuRI, IntAct; PMID 25910212, 25416956, 32296183]

Intercellular roles and location: cell surface, plasma membrane, plasma membrane transmembrane, transmembrane

Target: LHFPL5
Identifier: Q8TAF8
Protein name: LHFPL tetraspan subfamily member 5 protein